RPL36AL: innate immunity interactions
Curated in InnateDB. Organism: Homo sapiens.

ZC3H3 interacts with RPL36AL (physical association). anti bait coimmunoprecipitation, epithelial cell, embryonic kidney cell line, PMID 26186194
ZNF22 interacts with RPL36AL (physical association). anti tag coimmunoprecipitation, epithelial cell, embryonic kidney cell line, PMID 26186194